Receptor: Adra2a
Organism: Mus musculus
Protein name: Alpha-2A adrenergic receptor

Ligands in cell-cell communication lists:
1. Gnai2 (Guanine nucleotide-binding protein G(i) subunit alpha-2): listed by Baccin 2020, Cain 2020, LIANA mouse consensus, OmniPath ligrecextra, Skelly 2018; membrane ligand; curators' verdict: not expressed; PMID 7887906
2. App (Amyloid-beta precursor protein): listed by CellTalkDB, ConnectomeDB2025, LIANA mouse consensus, OmniPath ligrecextra; PMID 28646018, 32196115
3. Apln (Apelin): listed by LIANA mouse consensus, NicheNet v1, OmniPath ligrecextra; predicted; PMID 32196115
4. Ccl20 (C-C motif chemokine 20): listed by LIANA mouse consensus, NicheNet v1, OmniPath ligrecextra; predicted; PMID 32196115
5. Ccl25 (C-C motif chemokine 25): listed by LIANA mouse consensus, NicheNet v1, OmniPath ligrecextra; predicted; PMID 32196115
6. Ccl28 (C-C motif chemokine 28): listed by LIANA mouse consensus, NicheNet v1, OmniPath ligrecextra; predicted; PMID 32196115
7. Cort (Cortistatin): listed by LIANA mouse consensus, NicheNet v1, OmniPath ligrecextra; predicted; PMID 32196115
8. Cxcl1 (Growth-regulated alpha protein): listed by LIANA mouse consensus, NicheNet v1, OmniPath ligrecextra; predicted; PMID 32196115
9. Cxcl10 (C-X-C motif chemokine 10): listed by LIANA mouse consensus, NicheNet v1, OmniPath ligrecextra; predicted; PMID 32196115
10. Cxcl12 (Stromal cell-derived factor 1): listed by LIANA mouse consensus, NicheNet v1, OmniPath ligrecextra; predicted; PMID 32196115
11. Cxcl13 (C-X-C motif chemokine 13): listed by LIANA mouse consensus, NicheNet v1, OmniPath ligrecextra; predicted; PMID 32196115
12. Cxcl16 (C-X-C motif chemokine 16): listed by LIANA mouse consensus, NicheNet v1, OmniPath ligrecextra; predicted; PMID 32196115
13. Cxcl2 (C-X-C motif chemokine 2): listed by LIANA mouse consensus, NicheNet v1, OmniPath ligrecextra; predicted; PMID 32196115
14. Cxcl5 (C-X-C motif chemokine 5): listed by LIANA mouse consensus, NicheNet v1, OmniPath ligrecextra; predicted; PMID 32196115
15. Gal (Galanin peptides): listed by LIANA mouse consensus, NicheNet v1, OmniPath ligrecextra; predicted; PMID 32196115
16. Insl5 (Insulin-like peptide INSL5): listed by LIANA mouse consensus, NicheNet v1, OmniPath ligrecextra; predicted; PMID 32196115
17. Npy (Pro-neuropeptide Y): listed by LIANA mouse consensus, NicheNet v1, OmniPath ligrecextra; predicted; PMID 32196115
18. Penk (Proenkephalin-A): listed by LIANA mouse consensus, NicheNet v1, OmniPath ligrecextra; predicted; PMID 32196115
19. Pf4 (Platelet factor 4): listed by LIANA mouse consensus, NicheNet v1, OmniPath ligrecextra; predicted; PMID 32196115
20. Pmch (Pro-MCH): listed by LIANA mouse consensus, NicheNet v1, OmniPath ligrecextra; predicted; PMID 32196115
21. Pnoc (Prepronociceptin): listed by LIANA mouse consensus, NicheNet v1, OmniPath ligrecextra; predicted; PMID 32196115
22. Pomc (Pro-opiomelanocortin): listed by LIANA mouse consensus, NicheNet v1, OmniPath ligrecextra; predicted; PMID 32196115
23. Ppy (Pancreatic polypeptide prohormone): listed by LIANA mouse consensus, NicheNet v1, OmniPath ligrecextra; predicted; PMID 32196115
24. Rln3 (Relaxin-3): listed by LIANA mouse consensus, NicheNet v1, OmniPath ligrecextra; predicted; PMID 32196115
25. Saa1 (Serum amyloid A-1 protein): listed by LIANA mouse consensus, NicheNet v1, OmniPath ligrecextra; predicted; PMID 32196115
26. Sst (Somatostatin): listed by LIANA mouse consensus, NicheNet v1, OmniPath ligrecextra; predicted; PMID 32196115
27. Agt (Angiotensinogen): listed by LIANA mouse consensus, NicheNet v1; predicted
28. Anxa1 (Annexin A1): listed by LIANA mouse consensus, OmniPath ligrecextra; PMID 32196115
29. C3 (Complement C3): listed by LIANA mouse consensus, OmniPath ligrecextra; PMID 32196115
30. Ccl19 (C-C motif chemokine 19): listed by NicheNet v1, OmniPath ligrecextra; predicted; PMID 32196115
31. Ccl21a (C-C motif chemokine 21a): listed by NicheNet v1, OmniPath ligrecextra; predicted; PMID 32196115
32. Ccl21b (C-C motif chemokine 21b): listed by LIANA mouse consensus, OmniPath ligrecextra; PMID 32196115
33. Ccl5 (C-C motif chemokine 5): listed by LIANA mouse consensus, NicheNet v1; predicted
34. Cxcl9 (C-X-C motif chemokine 9): listed by NicheNet v1, OmniPath ligrecextra; predicted; PMID 32196115
35. Gm13306: listed by LIANA mouse consensus, NicheNet v1; predicted
36. Hc: listed by LIANA mouse consensus, NicheNet v1; predicted
37. Kng1 (Kininogen-1): listed by LIANA mouse consensus, OmniPath ligrecextra; PMID 32196115
38. Nms (Neuromedin-S): listed by LIANA mouse consensus, OmniPath ligrecextra; PMID 32196115
39. Nmu (Neuromedin-U): listed by LIANA mouse consensus, OmniPath ligrecextra; PMID 32196115
40. Pdyn (Proenkephalin-B): listed by LIANA mouse consensus, NicheNet v1; predicted
41. Pyy (Peptide YY): listed by LIANA mouse consensus, NicheNet v1; predicted
42. Saa2 (Serum amyloid A-2 protein): listed by LIANA mouse consensus, OmniPath ligrecextra; PMID 32196115
43. A0A0R4J0X6: listed by OmniPath ligrecextra; PMID 32196115
44. A0A140T8J4: listed by OmniPath ligrecextra; PMID 32196115
45. A0A338P7D0: listed by OmniPath ligrecextra; PMID 32196115
46. A2ANF0: listed by OmniPath ligrecextra; PMID 32196115
47. C5 (Complement C5): listed by OmniPath ligrecextra; PMID 32196115
48. Ccl27 (C-C motif chemokine 27): listed by OmniPath ligrecextra; PMID 32196115
49. Ccl27b: listed by LIANA mouse consensus
50. Ccl9 (C-C motif chemokine 9): listed by OmniPath ligrecextra
51. Cxcl11 (C-X-C motif chemokine 11): listed by NicheNet v1; predicted
52. Dbh+Slc18a1: listed by CellChatDB v2; Noradrenaline signalling; non-protein signaling
53. Dbh+Slc18a2: listed by CellChatDB v2; Noradrenaline signalling; non-protein signaling
54. Dbh+Slc6a2: listed by CellChatDB v2; Noradrenaline signalling; non-protein signaling
55. Epi (made or released through Th+Ddc+Dbh+Pnmt+Slc18a1+Slc18a2): listed by NeuronChatDB; Neurotransmitter
56. Epinephrine: listed by MEBOCOST; metabolite receptor
57. Gm2023: listed by LIANA mouse consensus
58. Gm2506: listed by LIANA mouse consensus
59. H3BK86: listed by OmniPath ligrecextra; PMID 32196115
60. Hebp1 (Heme-binding protein 1): listed by LIANA mouse consensus
61. Kng2: listed by LIANA mouse consensus
62. LOC100861978: listed by LIANA mouse consensus
63. NE (made or released through Th+Ddc+Dbh+Slc18a1+Slc18a2): listed by NeuronChatDB; Neurotransmitter
64. Norepinephrine: listed by MEBOCOST; metabolite receptor
65. Npb (Neuropeptide B): listed by LIANA mouse consensus
66. Npw: listed by LIANA mouse consensus
67. Pnmt+Slc18a1: listed by CellChatDB v2; Adrenaline signalling; non-protein signaling
68. Pnmt+Slc18a2: listed by CellChatDB v2; Adrenaline signalling; non-protein signaling
69. Ppbp: listed by NicheNet v1; predicted
70. Q3UTR7: listed by OmniPath ligrecextra; PMID 32196115
71. Q9EQI5: listed by OmniPath ligrecextra; PMID 32196115
72. Saa3 (Serum amyloid A-3 protein): listed by OmniPath ligrecextra; PMID 32196115